A biosynthetic gene cluster
Organism: Delftia acidovorans SPH-1 (NCBI taxon 398578)
Biosynthetic class: NRPS, Type I; PKS
Locus: CP000884.1, positions 5200652-5260767
Annotation: completeness unknown, quality questionable.

Genes, in cluster order
Daci_4745 (ABX37374.1; 284 aa, - strand): conserved hypothetical protein
Daci_4746 (ABX37375.1; 571 aa, - strand): cyclic peptide transporter. predicted role: transport
Daci_4747 (ABX37376.1; 321 aa, + strand): Alpha/beta hydrolase fold-3 domain protein. predicted role: biosynthetic, additional
Daci_4748 (ABX37377.1; 400 aa, + strand): conserved hypothetical protein. predicted role: biosynthetic, additional
Daci_4749 (ABX37378.1; 432 aa, + strand): L-lysine 6-monooxygenase (NADPH). predicted role: biosynthetic; domains Orn_monoox
Daci_4750 (ABX37379.1; 199 aa, + strand): RNA polymerase, sigma-24 subunit, ECF subfamily. predicted role: regulatory
Daci_4751 (ABX37380.1; 344 aa, + strand): anti-FecI sigma factor, FecR
Daci_4752 (ABX37381.1; 799 aa, - strand): TonB-dependent siderophore receptor. predicted role: transport
Daci_4753 (ABX37382.1; 6176 aa, - strand): amino acid adenylation domain protein. predicted role: biosynthetic; domain order Condensation_LCL - AMP-binding - PCP - Condensation_Dual - AMP-binding - PCP - Condensation_Dual - AMP-binding - PCP - Condensation_Dual - AMP-binding - PCP - Epimerization - TIGR01720 - Condensation_DCL - AMP-binding - PCP - Thioesterase
Daci_4754 (ABX37383.1; 3331 aa, - strand): amino acid adenylation domain protein. predicted role: biosynthetic; domain order Condensation_LCL - AMP-binding - PCP - Condensation_LCL - AMP-binding - PCP - Condensation_Dual - AMP-binding - PCP
Daci_4755 (ABX37384.1; 1560 aa, - strand): Beta-ketoacyl synthase. predicted role: biosynthetic; domain order PKS_KS(Hybrid-KS) - PKS_AT - PKS_DHt - PKS_KR - PCP
Daci_4756 (ABX37385.1; 1789 aa, - strand): amino acid adenylation domain protein. predicted role: biosynthetic; domain order CAL_domain - PCP - Condensation_LCL - AMP-binding - PCP
Daci_4757 (ABX37386.1; 329 aa, - strand): Taurine catabolism dioxygenase TauD/TfdA. predicted role: biosynthetic; domain order TauD
Daci_4758 (ABX37387.1; 229 aa, - strand): 4'-phosphopantetheinyl transferase. predicted role: biosynthetic, additional; domain order ACPS
Daci_4759 (ABX37388.1; 247 aa, - strand): Thioesterase. predicted role: biosynthetic, additional; domain order Thioesterase
Daci_4760 (ABX37389.1; 121 aa, - strand): MbtH domain protein. predicted role: biosynthetic, additional
Daci_4761 (ABX37390.1; 174 aa, - strand): RNA polymerase, sigma-24 subunit, ECF subfamily. predicted role: regulatory
Daci_4762 (ABX37391.1; 111 aa, - strand): nitrogen regulatory protein P-II
Daci_4763 (ABX37392.1; 1029 aa, - strand): heavy metal efflux pump, CzcA family. predicted role: transport
Daci_4764 (ABX37393.1; 405 aa, - strand): efflux transporter, RND family, MFP subunit. predicted role: transport

Assembly line
Modules named Unk have no recorded position, so they may be out of order or listed twice.
Module Unk01 on Daci_4753 (NRPS type1): adenylation selecting threonine [Structure-based inference; Sequence-based prediction]
Module Unk02 on Daci_4753 (NRPS type1): adenylation selecting ornithine [Structure-based inference; Sequence-based prediction]
Module Unk03 on Daci_4753 (NRPS type1): adenylation selecting serine [Structure-based inference; Sequence-based prediction]
Module Unk04 on Daci_4753 (NRPS type1): adenylation selecting arginine [Structure-based inference; Sequence-based prediction]
Module Unk05 on Daci_4753 (NRPS type1): adenylation selecting N5-hydroxyornithine [Structure-based inference; Sequence-based prediction]
Module Unk06 on Daci_4754 (NRPS type1): adenylation selecting aspartic acid [Structure-based inference; Sequence-based prediction]
Module Unk07 on Daci_4754 (NRPS type1): adenylation selecting threonine [Structure-based inference; Sequence-based prediction]
Module Unk08 on Daci_4754 (NRPS type1): adenylation selecting glycine [Structure-based inference; Sequence-based prediction]
Module Unk09 on Daci_4756 (NRPS type1): adenylation selecting serine [Structure-based inference; Sequence-based prediction]

References: PMID 23377039, doi:10.3389/fmicb.2019.02377

This cluster makes delftibactin A, delftibactin B (MIBiG BGC0000984).

Compounds
delftibactin A: C40H68N14O18, 1032.4836 Da; SMILES C/C=C(/C(=O)NC(CCCN(C=O)O)C(=O)NC(CO)C(=O)NC(CCCN=C(N)N)C(=O)NC1CCCN(C1=O)O)\NC(=O)CNC(=O)C(C(C)O)NC(=O)C(C(C(=O)O)O)NC(=O)C(C)C(C(C)N)O; bioactivity: antibacterial at 8.0 µg/mL, siderophore; database ids npatlas:NPA020191, pubchem:70680458
delftibactin B: C41H70N14O18, 1046.4993 Da; SMILES C/C=C(/C(=O)NC(CCCN(C(=O)C)O)C(=O)NC(CO)C(=O)NC(CCCN=C(N)N)C(=O)NC1CCCN(C1=O)O)\NC(=O)CNC(=O)C(C(C)O)NC(=O)C(C(C(=O)O)O)NC(=O)C(C)C(C(C)N)O; database ids pubchem:70680459